References for The Lysosomal Protein Import (LPI) Family (TC 9.A.16)

Agarraberes, F.A. and J.F. Dice (2001). Protein translocation across membranes. Biochim. Biophys. Acta 1513: 1-24.
Chaudhry, N., M. Sica, S. Surabhi, D.S. Hernandez, A. Mesquita, A. Selimovic, A. Riaz, L. Lescat, H. Bai, G.C. Macintosh, and A. Jenny. (2022). Lamp1 mediates lipid transport, but is dispensable for autophagy in. Autophagy 1-16. [Epub: Ahead of Print]
Cuervo, A.M. and J.F. Dice. (2000). Regulation of lamp2a levels in the lysosomal membrane. Traffic 1: 570-583.
Demirel O., Jan I., Wolters D., Blanz J., Saftig P., Tampe R. and Abele R. (2012). The lysosomal polypeptide transporter TAPL is stabilized by interaction with LAMP-1 and LAMP-2. J Cell Sci. 125(Pt 18):4230-40.
Dominguez-Bautista, J.A., M. Klinkenberg, N. Brehm, M. Subramaniam, B. Kern, J. Roeper, G. Auburger, and M. Jendrach. (2015). Loss of lysosome-associated membrane protein 3 (LAMP3) enhances cellular vulnerability against proteasomal inhibition. Eur J. Cell Biol. 94: 148-161.
Gan-Or, Z., P.A. Dion, and G.A. Rouleau. (2015). Genetic perspective on the role of the autophagy-lysosome pathway in Parkinson disease. Autophagy 11: 1443-1457.
Gao J., Xia L., Lu M., Zhang B., Chen Y., Xu R. and Wang L. (2012). TM7SF1 (GPR137B): a novel lysosome integral membrane protein. Mol Biol Rep. 39(9):8883-9.
Handy, J., G.C. Macintosh, and A. Jenny. (2024). Ups and downs of lysosomal pH: conflicting roles of LAMP proteins? Autophagy 20: 437-440.
Majeski, A.E. and J.F. Dice. (2004). Mechanisms of chaperone-mediated autophagy. Int J Biochem. Cell Biol. 36: 2435-2444.
Mani, I., R. Garg, and K.N. Pandey. (2016). Role of FQQI motif in the internalization, trafficking, and signaling of guanylyl-cyclase/natriuretic peptide receptor-A in cultured murine mesangial cells. Am. J. Physiol. Renal Physiol 310: F68-84.
Nagelkerke, A., A.M. Sieuwerts, J. Bussink, F.C. Sweep, M.P. Look, J.A. Foekens, J.W. Martens, and P.N. Span. (2014). LAMP3 is involved in tamoxifen resistance in breast cancer cells through the modulation of autophagy. Endocr Relat Cancer 21: 101-112.
Reczek, D., M. Schwake, J. Schröder, H. Hughes, J. Blanz, X. Jin, W. Brondyk, S. Van Patten, T. Edmunds, and P. Saftig. (2007). LIMP-2 is a receptor for lysosomal mannose-6-phosphate-independent targeting of β-glucocerebrosidase. Cell 131: 770-783.
Sakane, H., J. Urabe, S. Nakahira, K. Hino, N. Miyata, and K. Akasaki. (2020). Involvement of lysosomal integral membrane protein-2 in the activation of autophagy. Biochem. Biophys. Res. Commun. [Epub: Ahead of Print]
Szenci, G., G. Glatz, S. Takáts, and G. Juhász. (2024). The Ykt6-Snap29-Syx13 SNARE complex promotes crinophagy via secretory granule fusion with Lamp1 carrier vesicles. Sci Rep 14: 3200.
Ueo, A., M. Kubota, Y. Shirogane, S. Ohno, T. Hashiguchi, and Y. Yanagi. (2020). Lysosome-Associated Membrane Proteins Support the Furin-Mediated Processing of the Mumps Virus Fusion Protein. J. Virol. 94:.
Yamaguchi, F., H. Sakane, and K. Akasaki. (2023). Comparative study of the steady-state subcellular distribution of lysosome-associated membrane glycoprotein-2 (LAMP-2) isoforms with GYXXΦ-type tyrosine-based motifs that interact differently with four adaptor protein (AP) complexes. J Biochem. [Epub: Ahead of Print]
Yamayoshi, S., Y. Yamashita, J. Li, N. Hanagata, T. Minowa, T. Takemura, and S. Koike. (2009). Scavenger receptor B2 is a cellular receptor for enterovirus 71. Nat. Med. 15: 798-801.
Zhang, Y., J. Carlos de la Torre, and G.B. Melikyan. (2022). Human LAMP1 accelerates Lassa virus fusion and potently promotes fusion pore dilation upon forcing viral fusion with non-endosomal membrane. PLoS Pathog 18: e1010625.
Zhou, D., Y. Zhao, A. Kotecha, E.E. Fry, J.T. Kelly, X. Wang, Z. Rao, D.J. Rowlands, J. Ren, and D.I. Stuart. (2019). Unexpected mode of engagement between enterovirus 71 and its receptor SCARB2. Nat Microbiol 4: 414-419.
Zhou, Z., Q. Xue, Y. Wan, Y. Yang, J. Wang, and T. Hung. (2011). Lysosome-associated membrane glycoprotein 3 is involved in influenza A virus replication in human lung epithelial (A549) cells. Virol J 8: 384.